FBXO41 (Homo sapiens): relations recorded in Comparative Toxicogenomics Database
This database curates links between chemicals and genes. Its gene-to-gene pairs are inferred by rule, often only because both genes are linked to the same chemical, so the cited papers may not show a direct effect.

FBXO41 has its expression controlled by INS [PMID 28628672].
FBXO41 is affected by 2,3,7,8-tetrachlorodibenzodioxine [PMID 22574217]; 3-isobutyl-1-methyl-7H-xanthine [PMID 28628672]; 5-aza-2'-deoxycytidine [PMID 19194470]; aflatoxin B1 [PMID 30157460]; aristolochic acid A [PMID 33212167]; benzo[a]pyrene [PMID 27901495]; bisphenol A [PMID 28628672]; cisplatin [PMID 27594783]; cyclosporin A [PMID 25562108]; dexamethasone [PMID 28628672]; dicrotophos [PMID 28302478]; indometacin [PMID 28628672]; lead(0) [PMID 28903495]; methotrexate [PMID 24449571]; methyl methanesulfonate [PMID 23649840, 26011545]; pentanal [PMID 26079696]; perfluorohexanesulfonic acid [PMID 25812627]; perfluorononanoic acid [PMID 25812627]; perfluorooctane-1-sulfonic acid [PMID 25812627]; perfluorooctanoic acid [PMID 25812627]; phenethyl isothiocyanate; propanal [PMID 26079696]; quercetin [PMID 21632981]; sunitinib [PMID 31533062]; urethane [PMID 28818685].
FBXO41 is affected by valproic acid [PMID 23179753, 25979313].